iAT_PLT_636: Expanded Phospholipid metabolism
Organism: Homo sapiens
80 reactions and 9 genes.

- CDPcholine + Diacylglycerol (homo sapiens, C18:0, C20:4) cytosol -> CMP + H+ + Phosphatidylcholine (homo sapiens, C18:0, C20:4) cytosol in the cytosol. CEPTC 18 0 20 4, encoded by CHPT1 or CEPT1.
- H2O + Phosphatidylcholine (homo sapiens, C18:0, C20:4) cytosol -> Arachidonic acid + H+ + Lysophosphatidylcholine (homo sapiens, C18:0) cytosol in the cytosol. PLA2 2 18 0 20 4, encoded by PLA2G2A or PLA2G6.
- H2O + Lysophosphatidylcholine (homo sapiens, C18:0) cytosol -> Sn-Glycero-3-phosphocholine + H+ + Octadecanoate (n-C18:0) in the cytosol. LPASE 18 0, encoded by PLA2G4A or CLC or LGALS13.
- Choline + Phosphatidylserine (homo sapiens, C18:0, C20:4) cytosol <-> Phosphatidylcholine (homo sapiens, C18:0, C20:4) cytosol + L-Serine in the cytosol. PSSA1 hs 18 0 20 4, encoded by PTDSS1.
- Phosphatidylethanolamine (homo sapiens, C18:0, C20:4) cytosol + L-Serine <-> Ethanolamine + Phosphatidylserine (homo sapiens, C18:0, C20:4) cytosol in the cytosol. PSSA2 hs 18 0 20 4, encoded by PTDSS2.
- Pe hs 18 2 18 2 + L-Serine <-> Ethanolamine + Ps hs 18 2 18 2 in the cytosol. PSSA2 hs 18 2 18 2, encoded by PTDSS2.
- Phosphatidylethanolamine (homo sapiens, C18:1, C18:2) + L-Serine <-> Ethanolamine + Ps hs 18 1 18 2 in the cytosol. PSSA2 hs 18 1 18 2, encoded by PTDSS2.
- Pe hs 18 1 20 4 + L-Serine <-> Ethanolamine + Ps hs 18 1 20 4 in the cytosol. PSSA2 hs 18 1 20 4, encoded by PTDSS2.
- Phosphatidylethanolamine (homo sapiens, C18:1, C18:1) + L-Serine <-> Ethanolamine + Ps hs 18 1 18 1 in the cytosol. PSSA2 hs 18 1 18 1, encoded by PTDSS2.
- Pe hs 16 0 20 4 + L-Serine <-> Ethanolamine + Ps hs 16 0 20 4 in the cytosol. PSSA2 hs 16 0 20 4, encoded by PTDSS2.
- Pe hs 18 0 18 1 + L-Serine <-> Ethanolamine + Ps hs 18 0 18 1 in the cytosol. PSSA2 hs 18 0 18 1, encoded by PTDSS2.
- Phosphatidylethanolamine (homo sapiens, C16:0, C18:2) + L-Serine <-> Ethanolamine + Ps hs 16 0 18 2 in the cytosol. PSSA2 hs 16 0 18 2, encoded by PTDSS2.
- Pe hs 18 0 18 0 + L-Serine <-> Ethanolamine + Ps hs 18 0 18 0 in the cytosol. PSSA2 hs 18 0 18 0, encoded by PTDSS2.
- Pe hs 18 0 18 2 + L-Serine <-> Ethanolamine + Ps hs 18 0 18 2 in the cytosol. PSSA2 hs 18 0 18 2, encoded by PTDSS2.
- Phosphatidylethanolamine (homo sapiens, C16:0, C18:1) + L-Serine <-> Ethanolamine + Ps hs 16 0 18 1 in the cytosol. PSSA2 hs 16 0 18 1, encoded by PTDSS2.
- Pe hs 18 2 20 4 + L-Serine <-> Ethanolamine + Ps hs 18 2 20 4 in the cytosol. PSSA2 hs 18 2 20 4, encoded by PTDSS2.
- Pe hs 20 4 20 4 + L-Serine <-> Ethanolamine + Ps hs 20 4 20 4 in the cytosol. PSSA2 hs 20 4 20 4, encoded by PTDSS2.
- Pe hs 16 0 18 0 + L-Serine <-> Ethanolamine + Ps hs 16 0 18 0 in the cytosol. PSSA2 hs 16 0 18 0, encoded by PTDSS2.
- Phosphatidylethanolamine (homo sapiens, C16:0, C16:0) + L-Serine <-> Ethanolamine + Ps hs 16 0 16 0 in the cytosol. PSSA2 hs 16 0 16 0, encoded by PTDSS2.
- Choline + Ps hs 16 0 16 0 <-> Phosphatidylcholine (homo sapiens, C16:0, C16:0) + L-Serine in the cytosol. PSSA1 hs 16 0 16 0, encoded by PTDSS1.
- H2O + Phosphatidylcholine (homo sapiens, C16:0, C16:0) -> H+ + Hexadecanoate (n-C16:0) + Lysophosphatidylcholine (homo sapiens, C16:0) cytosol in the cytosol. Phospholipase A2 (C16:0,C16:0), encoded by PLA2G2A or PLA2G6.
- H2O + Lysophosphatidylcholine (homo sapiens, C16:0) cytosol -> Sn-Glycero-3-phosphocholine + H+ + Hexadecanoate (n-C16:0) in the cytosol. Lysophospholipase (C16:0), encoded by PLA2G4A or CLC or LGALS13.
- Choline + Ps hs 18 2 18 2 <-> Pchol hs 18 2 18 2 + L-Serine in the cytosol. PSSA1 hs 18 2 18 2, encoded by PTDSS1.
- H2O + Pchol hs 18 2 18 2 -> H+ + Linoleic acid (all cis C18:2) n-6 + Lysophosphatidylcholine (homo sapiens, C18:2) in the cytosol. PLA2 2 18 2 18 2, encoded by PLA2G2A or PLA2G6.
- H2O + Lysophosphatidylcholine (homo sapiens, C18:2) -> Sn-Glycero-3-phosphocholine + H+ + Linoleic acid (all cis C18:2) n-6 in the cytosol. Lysophospholipase (C18:w), encoded by PLA2G4A or CLC or LGALS13.
- Choline + Ps hs 18 1 18 2 <-> Phosphatidylcholine (homo sapiens, C18:1, C18:2) + L-Serine in the cytosol. PSSA1 hs 18 1 18 2, encoded by PTDSS1.
- H2O + Phosphatidylcholine (homo sapiens, C18:1, C18:2) -> H+ + Linoleic acid (all cis C18:2) n-6 + Lysophosphatidylcholine (homo sapiens, C18:1) in the cytosol. Phospholipase A2 (C18:1,C18:2), encoded by PLA2G2A or PLA2G6.
- H2O + Lysophosphatidylcholine (homo sapiens, C18:1) -> Sn-Glycero-3-phosphocholine + H+ + Octadecenoate (n-C18:1) in the cytosol. Lysophospholipase (C18:1), encoded by PLA2G4A or CLC or LGALS13.
- Choline + Ps hs 18 1 20 4 <-> Pchol hs 18 1 20 4 + L-Serine in the cytosol. PSSA1 hs 18 1 20 4, encoded by PTDSS1.
- H2O + Pchol hs 18 1 20 4 -> Arachidonic acid + H+ + Lysophosphatidylcholine (homo sapiens, C18:1) in the cytosol. PLA2 2 18 1 20 4, encoded by PLA2G2A or PLA2G6.
- Choline + Ps hs 18 1 18 1 <-> Phosphatidylcholine (homo sapiens, C18:1, C18:1) + L-Serine in the cytosol. PSSA1 hs 18 1 18 1, encoded by PTDSS1.
- H2O + Phosphatidylcholine (homo sapiens, C18:1, C18:1) -> H+ + Lysophosphatidylcholine (homo sapiens, C18:1) + Octadecenoate (n-C18:1) in the cytosol. Phospholipase A2 (C18:1,C18:1), encoded by PLA2G2A or PLA2G6.
- Choline + Ps hs 16 0 20 4 <-> Pchol hs 16 0 20 4 + L-Serine in the cytosol. PSSA1 hs 16 0 20 4, encoded by PTDSS1.
- H2O + Pchol hs 16 0 20 4 -> Arachidonic acid + H+ + Lysophosphatidylcholine (homo sapiens, C16:0) cytosol in the cytosol. PLA2 2 16 0 20 4, encoded by PLA2G2A or PLA2G6.
- Choline + Ps hs 18 0 18 1 <-> Pchol hs 18 0 18 1 + L-Serine in the cytosol. PSSA1 hs 18 0 18 1, encoded by PTDSS1.
- H2O + Pchol hs 18 0 18 1 -> H+ + Lysophosphatidylcholine (homo sapiens, C18:0) cytosol + Octadecenoate (n-C18:1) in the cytosol. PLA2 2 18 0 18 1, encoded by PLA2G2A or PLA2G6.
- Choline + Ps hs 16 0 18 2 <-> Phosphatidylcholine (homo sapiens, C16:0, C18:2) + L-Serine in the cytosol. PSSA1 hs 16 0 18 2, encoded by PTDSS1.
- H2O + Phosphatidylcholine (homo sapiens, C16:0, C18:2) -> H+ + Linoleic acid (all cis C18:2) n-6 + Lysophosphatidylcholine (homo sapiens, C16:0) cytosol in the cytosol. Phospholipase A2 (C16:0,C18:2), encoded by PLA2G2A or PLA2G6.
- Choline + Ps hs 18 0 18 0 <-> Pchol hs 18 0 18 0 + L-Serine in the cytosol. PSSA1 hs 18 0 18 0, encoded by PTDSS1.
- H2O + Pchol hs 18 0 18 0 -> H+ + Lysophosphatidylcholine (homo sapiens, C18:0) cytosol + Octadecanoate (n-C18:0) in the cytosol. PLA2 2 18 0 18 0, encoded by PLA2G2A or PLA2G6.
- Choline + Ps hs 18 0 18 2 <-> Pchol hs 18 0 18 2 + L-Serine in the cytosol. PSSA1 hs 18 0 18 2, encoded by PTDSS1.
- H2O + Pchol hs 18 0 18 2 -> H+ + Linoleic acid (all cis C18:2) n-6 + Lysophosphatidylcholine (homo sapiens, C18:0) cytosol in the cytosol. PLA2 2 18 0 18 2, encoded by PLA2G2A or PLA2G6.
- Choline + Ps hs 16 0 18 1 <-> Phosphatidylcholine (homo sapiens, C16:0, C18:1) cytosol + L-Serine in the cytosol. PSSA1 hs 16 0 18 1, encoded by PTDSS1.
- H2O + Phosphatidylcholine (homo sapiens, C16:0, C18:1) cytosol -> H+ + Lysophosphatidylcholine (homo sapiens, C16:0) cytosol + Octadecenoate (n-C18:1) in the cytosol. Phospholipase A2 (C16:0,C18:1), encoded by PLA2G2A or PLA2G6.
- Choline + Ps hs 18 2 20 4 <-> Pchol hs 18 2 20 4 + L-Serine in the cytosol. PSSA1 hs 18 2 20 4, encoded by PTDSS1.
- H2O + Pchol hs 18 2 20 4 -> Arachidonic acid + H+ + Lysophosphatidylcholine (homo sapiens, C18:2) in the cytosol. PLA2 2 18 2 20 4, encoded by PLA2G2A or PLA2G6.
- Choline + Ps hs 20 4 20 4 <-> Pchol hs 20 4 20 4 + L-Serine in the cytosol. PSSA1 hs 20 4 20 4, encoded by PTDSS1.
- H2O + Pchol hs 20 4 20 4 -> Arachidonic acid + H+ + Lpchol hs 20 4 in the cytosol. PLA2 2 20 4 20 4, encoded by PLA2G2A or PLA2G6.
- H2O + Lpchol hs 20 4 -> Arachidonic acid + Sn-Glycero-3-phosphocholine + H+ in the cytosol. LPASE 20 4, encoded by PLA2G4A or CLC or LGALS13.
- Choline + Ps hs 16 0 18 0 <-> Phosphatidylcholine (homo sapiens, C16:0, C18:0) cytosol + L-Serine in the cytosol. PSSA1 hs 16 0 18 0, encoded by PTDSS1.
- H2O + Phosphatidylcholine (homo sapiens, C16:0, C18:0) cytosol -> H+ + Lysophosphatidylcholine (homo sapiens, C16:0) cytosol + Octadecanoate (n-C18:0) in the cytosol. PLA2 2 16 0 18 0, encoded by PLA2G2A or PLA2G6.
- CDPethanolamine + Diacylglycerol (homo sapiens, C18:0, C20:4) cytosol -> CMP + H+ + Phosphatidylethanolamine (homo sapiens, C18:0, C20:4) cytosol in the cytosol. CEPTE 18 0 20 4, encoded by CEPT1.
- CDPcholine + Dag hs 18 2 18 2 -> CMP + H+ + Pchol hs 18 2 18 2 in the cytosol. CEPTC 18 2 18 2, encoded by CHPT1 or CEPT1.
- CDPethanolamine + Dag hs 18 2 18 2 -> CMP + H+ + Pe hs 18 2 18 2 in the cytosol. CEPTE 18 2 18 2, encoded by CEPT1.
- CDPcholine + Diacylglycerol (homo sapiens, C18:1, C18:2) -> CMP + H+ + Phosphatidylcholine (homo sapiens, C18:1, C18:2) in the cytosol. Choline phosphotransferase (C18:1, C18:2), encoded by CHPT1 or CEPT1.
- CDPethanolamine + Diacylglycerol (homo sapiens, C18:1, C18:2) -> CMP + H+ + Phosphatidylethanolamine (homo sapiens, C18:1, C18:2) in the cytosol. Ethanolamine phosphotransferase (C18:1,C18:2), encoded by CEPT1.
- CDPcholine + Dag hs 18 1 20 4 -> CMP + H+ + Pchol hs 18 1 20 4 in the cytosol. CEPTC 18 1 20 4, encoded by CHPT1 or CEPT1.
- CDPcholine + Diacylglycerol (homo sapiens, C18:1, C18:1) -> CMP + H+ + Phosphatidylcholine (homo sapiens, C18:1, C18:1) in the cytosol. Choline phosphotransferase (C18:1, C18:1), encoded by CHPT1 or CEPT1.
- CDPethanolamine + Dag hs 18 1 20 4 -> CMP + H+ + Pe hs 18 1 20 4 in the cytosol. CEPTE 18 1 20 4, encoded by CEPT1.
- CDPethanolamine + Diacylglycerol (homo sapiens, C18:1, C18:1) -> CMP + H+ + Phosphatidylethanolamine (homo sapiens, C18:1, C18:1) in the cytosol. Ethanolamine phosphotransferase (C18:1,C18:1), encoded by CEPT1.
- CDPcholine + Dag hs 16 0 20 4 -> CMP + H+ + Pchol hs 16 0 20 4 in the cytosol. CEPTC 16 0 20 4, encoded by CHPT1 or CEPT1.
- CDPcholine + Dag hs 18 0 18 1 -> CMP + H+ + Pchol hs 18 0 18 1 in the cytosol. CEPTC 18 0 18 1, encoded by CHPT1 or CEPT1.
- CDPethanolamine + Dag hs 16 0 20 4 -> CMP + H+ + Pe hs 16 0 20 4 in the cytosol. CEPTE 16 0 20 4, encoded by CEPT1.
- CDPethanolamine + Dag hs 18 0 18 1 -> CMP + H+ + Pe hs 18 0 18 1 in the cytosol. CEPTE 18 0 18 1, encoded by CEPT1.
- CDPcholine + Diacylglycerol (homo sapiens, C16:0, C18:2) -> CMP + H+ + Phosphatidylcholine (homo sapiens, C16:0, C18:2) in the cytosol. Choline phosphotransferase (C16:0, C18:2), encoded by CHPT1 or CEPT1.
- CDPethanolamine + Diacylglycerol (homo sapiens, C16:0, C18:2) -> CMP + H+ + Phosphatidylethanolamine (homo sapiens, C16:0, C18:2) in the cytosol. Ethanolamine phosphotransferase (C16:0,C18:2), encoded by CEPT1.
- CDPcholine + Dag hs 18 0 18 0 -> CMP + H+ + Pchol hs 18 0 18 0 in the cytosol. CEPTC 18 0 18 0, encoded by CHPT1 or CEPT1.
- CDPethanolamine + Dag hs 18 0 18 0 -> CMP + H+ + Pe hs 18 0 18 0 in the cytosol. CEPTE 18 0 18 0, encoded by CEPT1.
- CDPcholine + Dag hs 18 0 18 2 -> CMP + H+ + Pchol hs 18 0 18 2 in the cytosol. CEPTC 18 0 18 2, encoded by CHPT1 or CEPT1.
- CDPcholine + Diacylglycerol (homo sapiens, C16:0, C18:1) cytosol -> CMP + H+ + Phosphatidylcholine (homo sapiens, C16:0, C18:1) cytosol in the cytosol. Choline phosphotransferase (C16:0, C18:1), encoded by CHPT1 or CEPT1.
- CDPethanolamine + Dag hs 18 0 18 2 -> CMP + H+ + Pe hs 18 0 18 2 in the cytosol. CEPTE 18 0 18 2, encoded by CEPT1.
- CDPethanolamine + Diacylglycerol (homo sapiens, C16:0, C18:1) cytosol -> CMP + H+ + Phosphatidylethanolamine (homo sapiens, C16:0, C18:1) in the cytosol. Ethanolamine phosphotransferase (C16:0,C18:1), encoded by CEPT1.
- CDPcholine + Dag hs 18 2 20 4 -> CMP + H+ + Pchol hs 18 2 20 4 in the cytosol. CEPTC 18 2 20 4, encoded by CHPT1 or CEPT1.
- CDPethanolamine + Dag hs 18 2 20 4 -> CMP + H+ + Pe hs 18 2 20 4 in the cytosol. CEPTE 18 2 20 4, encoded by CEPT1.
- CDPcholine + Dag hs 20 4 20 4 -> CMP + H+ + Pchol hs 20 4 20 4 in the cytosol. CEPTC 20 4 20 4, encoded by CHPT1 or CEPT1.
- CDPethanolamine + Dag hs 20 4 20 4 -> CMP + H+ + Pe hs 20 4 20 4 in the cytosol. CEPTE 20 4 20 4, encoded by CEPT1.
- CDPcholine + Diacylglycerol (homo sapiens, C16:0, C18:0) cytosol -> CMP + H+ + Phosphatidylcholine (homo sapiens, C16:0, C18:0) cytosol in the cytosol. CEPTC 16 0 18 0, encoded by CHPT1 or CEPT1.
- CDPethanolamine + Diacylglycerol (homo sapiens, C16:0, C18:0) cytosol -> CMP + H+ + Pe hs 16 0 18 0 in the cytosol. CEPTE 16 0 18 0, encoded by CEPT1.
- CDPcholine + Diacylglycerol (homo sapiens, C16:0, C16:0) -> CMP + H+ + Phosphatidylcholine (homo sapiens, C16:0, C16:0) in the cytosol. Choline phosphotransferase (C16:0, C16:0), encoded by CHPT1 or CEPT1.
- CDPethanolamine + Diacylglycerol (homo sapiens, C16:0, C16:0) -> CMP + H+ + Phosphatidylethanolamine (homo sapiens, C16:0, C16:0) in the cytosol. Ethanolamine phosphotransferase (C16:0,C16:0), encoded by CEPT1.